Pathway: coenzyme A biosynthesis
Organism: Coxiella burnetii (strain Dugway 5J108-111)

Class: Cofactor biosynthesis

Sub-pathway: CoA from (R)-pantothenate
Step 1 of 5: Pantothenate kinase, gene coaA (CBUD_1896), UniProt A9KD67, EC 2.7.1.33
  (R)-pantothenate + ATP = (R)-4'-phosphopantothenate + ADP + H(+) [RHEA:16373]
  Location: Cytoplasm
  Evidence for the pathway: by sequence model
Step 4 of 5: Phosphopantetheine adenylyltransferase, gene coaD (CBUD_1793), UniProt A9KCX4, EC 2.7.7.3
  (R)-4'-phosphopantetheine + ATP + H(+) = 3'-dephospho-CoA + diphosphate [RHEA:19801]
  Cofactors: Mg(2+)
  Location: Cytoplasm
  Function: Reversibly transfers an adenylyl group from ATP to 4'-phosphopantetheine, yielding dephospho-CoA (dPCoA) and pyrophosphate.
  Evidence for the pathway: by sequence model
